Organism: Homo sapiens

Receptors in cell-cell communication lists:
FCRL4 (Fc receptor-like protein 4): listed by LRdb; PMID 21908428

Ligand: SHP2